Svs3a (MGI:MGI:1927635)
Organism: Mus musculus
Type: Gene Ontology causal activity model

Annotated activities:
- Svs3a acts causally upstream of or within mating plug formation [direct assay: PMID 11723121]
Other statements:
- Svs3a (located in extracellular region (part of seminal vesicle)) [direct assay: PMID 11723121]
- Svs3a (located in extracellular region) [curator inference: PMID 11723121]